# GDP-mannose 4,6 dehydratase (gene GMDS, UniProt O60547, HMDBP00385, locus 6p25); also called GDP-D-mannose dehydratase, GMD

Organism: Homo sapiens
Type: enzyme
EC: 4.2.1.47
General function: Involved in catalytic activity
Specific function: Conversion of GDP-D-mannose to GDP-4-keto-6-D-deoxymannose.
Domains: Epimerase (PF01370)

## Reactions
reaction R00888 (experimental data)

## Pathways
Amino sugar and nucleotide sugar metabolism (map00520); Fructose and mannose metabolism (map00051); Fructose and mannose metabolism (map00051); Fructose intolerance, hereditary (SMP00725); Fructosuria (SMP00561); GDP-L-fucose biosynthesis via de novo pathway

## Associated metabolites
GDP-4-Dehydro-6-deoxy-D-mannose; Guanosine diphosphate mannose; NADP; NAD; NADH; Water; Guanosine diphosphate

## Gene Ontology
Biological process: 'de novo' GDP-L-fucose biosynthetic process; GDP-mannose metabolic process; Notch signaling pathway
Cellular component: cytoplasm
Component: cell part; intracellular
Function: catalytic activity; binding; lyase activity; cofactor binding; coenzyme binding; carbon-oxygen lyase activity; hydro-lyase activity; gdp-mannose 4,6-dehydratase activity
Molecular function: GDP-mannose 4,6-dehydratase activity; NADP+ binding
Process: small molecule metabolic process; gdp-mannose metabolic process; alcohol metabolic process; cellular metabolic process; mannose metabolic process; metabolic process; monosaccharide metabolic process; hexose metabolic process

## References
PMID 14574404, PMID 15489334, PMID 19413330, PMID 9525924, PMID 9603974